MNXR169340: reaction in the MetaNetX namespace

Reaction: 2 reduced [adrenodoxin] + calcitriol + O2 = 2 oxidized [adrenodoxin] + 1alpha,23S,25-trihydroxycholecalciferol + H2O
Not balanced or not checked.
Compounds:
- reduced [adrenodoxin] (MNXM1091352; rheaG:9998)
- calcitriol (MNXM1370932; chebi:17823), C27H44O3, charge 0, SMILES C=C1/C(=C\C=C2/CCC[C@]3(C)[C@@H]([C@H](C)CCCC(C)(C)O)CC[C@@H]23)C[C@@H](O)C[C@@H]1O
- O2 (MNXM735438; chebi:15379), O2, charge 0, SMILES O=O
- oxidized [adrenodoxin] (MNXM1091353; rheaG:9999)
- 1alpha,23S,25-trihydroxycholecalciferol (MNXM30691; chebi:90970), C27H44O4, charge 0, SMILES C=C1/C(=C\C=C2/CCC[C@]3(C)[C@@H]([C@H](C)C[C@H](O)CC(C)(C)O)CC[C@@H]23)C[C@@H](O)C[C@@H]1O
- H2O (WATER; mnx:WATER), H2O, charge 0, SMILES [H]O[H]

The same reaction in each source database:
- Rhea 49192: calcitriol + 2 reduced [adrenodoxin] + O2 + 2 H(+) = 1alpha,23S,25-trihydroxycholecalciferol + 2 oxidized [adrenodoxin] + H2O
